Causal activity model. Organism: Mus musculus.

1. cGMP-dependent protein kinase activity, enabled by Prkg2 [mutant phenotype: PMID 10531334]
   ATP(4-) + Pts => ADP(3-)
   part of: biological regulation [PMID 10531334]
   directly positively regulates (+) step 5 (Pts 6-pyruvoyltetrahydropterin synthase activity) [sequence orthology: PMID 10531334]
2. cGMP-dependent protein kinase activity, enabled by Prkg2 [sequence orthology: PMID 8137944]
   ATP(4-) => ADP(3-)
   part of: biological regulation [PMID 8137944]
   directly positively regulates (+) step 6 (Spr sepiapterin reductase (NADP+) activity) [sequence orthology: PMID 8137944]
3. enzyme inhibitor activity, enabled by Gchfr [direct assay: PMID 23521531]
   part of: biological regulation [PMID 23521531]
   small-molecule activator (+): 5,6,7,8-tetrahydrobiopterin [PMID 8502995]
   small-molecule inhibitor (-): L-phenylalanine zwitterion [PMID 8502995]
   directly negatively regulates (-) step 4 (Gch1 GTP cyclohydrolase I activity) [direct assay: PMID 23521531]
4. GTP cyclohydrolase I activity, enabled by Gch1 [direct assay, mutant phenotype: PMID 19286659, PMID 7524491]
   water + GTP(4-) => formate + 7,8-dihydroneopterin 3'-triphosphate(4-)
   occurs in: cytosol [PMID 24777984]
   part of: tetrahydrobiopterin biosynthetic process [PMID 19286659, PMID 7524491]
   provides input for step 5 (Pts 6-pyruvoyltetrahydropterin synthase activity)
5. 6-pyruvoyltetrahydropterin synthase activity, enabled by Pts [mutant phenotype: PMID 12734191, PMID 16135092]
   7,8-dihydroneopterin 3'-triphosphate(4-) => triphosphate ion + (R)-dyspropterin
   occurs in: cytosol [PMID 12734191]
   part of: tetrahydrobiopterin biosynthetic process [PMID 11517215]
   provides input for step 6 (Spr sepiapterin reductase (NADP+) activity)
6. sepiapterin reductase (NADP+) activity, enabled by Spr [direct assay: PMID 9405351]
   NADPH(4-) + (R)-dyspropterin => NADP(3-) + (6R)-5,6,7,8-tetrahydrobiopterin
   occurs in: cytosol [PMID 23640889]
   part of: tetrahydrobiopterin biosynthetic process [PMID 23647001]
7. biological regulation
   positively regulates (+) tetrahydrobiopterin biosynthetic process
8. biological regulation
   negatively regulates (-) tetrahydrobiopterin biosynthetic process

Gene products: Gch1, Gchfr, Prkg2, Pts, Spr

Model: Tetrahydrobiopterin biosynthetic process 1 (Mouse)